Pathway figure: Current Perspectives on the Beneficial Effects of Soybean Isoflavones and Their Metabolites for Humans
Paper: Current Perspectives on the Beneficial Effects of Soybean Isoflavones and Their Metabolites for Humans. Il-Sup Kim. Antioxidants (Basel). 2021 Jul;10(7):1064. PMC8301030, F9
Text mining of the figure suggests these Homo sapiens genes: WNT3A, GSK3B, CTNNB1, BAD, EGF, AR

Caption: Cellular signaling mechanism associated with the activation of isoflavone-induced cancer cell apoptosis. Isoflavones activate glycogen synthase kinase 3 beta (GSK3β) and p53 associated with apoptosis. In contrast, they inhibit the expression of β-catenin, protein kinase B (Akt), androgen receptor (AR), nuclear factor kappa B (NF-κB), and intracellular Notch, which regulate tumor cell proliferation. In various cancer cells, altered conformational changes of target proteins caused by endo/exogenous stimuli, including mutations and amplifications of genes, or other defects, affect cellular signal that modulate apoptotic cell death. NF-κB, Akt, mitogen activated-protein kinase (MAPK), Wnt, Notch, p53, and AR pathways are commonly changed in various cancers. Among them, the NF-κB signaling pathway plays crucial roles in regulating cell growth and differentiation, apoptosis, inflammation, stress response, and other physiological processes including diabetes. Several important molecules in the NF-κB-mediated signaling pathway, such as NF-κB, inhibitor of NF-κB (IκB), and IκB kinase (IKK), regulate apoptotic signal transduction; however, NF-κB is the key protein in the pathway and has been recognized as the major culprit and a therapeutic target in cancer. The constitutive activation of NF-κB observed frequently in cancer cells is likely owing to the involvement of multiple other signal transduction pathways, such as tyrosine kinase, NF-κB-inducing kinase (NIK), and Akt pathways. NF-κB is known as a key modulator of apoptosis in various cell types. Activation of NF-κB inhibits apoptosis, whereas inhibition of isoflavones-induced NF-κB enhances apoptosis in human cancer cells, suggesting that isoflavones play critical roles in the apoptotic pathway by inhibiting NF-κB signaling []. Figure adapted from Kimet al. [].
